Supplementation affects metabolic reprogramming of cumulus cells in aging ovarian patients
Investigating the Role of Ferroptosis-Related Genes in Ovarian Aging and the Potential for Nutritional Intervention. Pei-Hsuan Lin, et al. Nutrients. 2023 Jun;15(11). PMC10255416, F7

Supplementation affects metabolic reprogramming of cumulus cells in aging ovarian patients. Metabolic pathway and metabolite level diagrams in the glycolysis and TCA cycle pathways. * p < 0.05 and ** p < 0.01, *** p < 0.001

Possible Homo sapiens genes, matched automatically to the figure's text: LDHA, HK2, GPI, IDH1, IDH2, SUCLA2, ENO1, ENO2, ACO1, ACO2, SDHA, SDHB, CS, FH, MDH1, MDH2, LDHB, PDHB
